Organism: Homo sapiens

Regulation collected from pathway and interaction resources:
- Binding partners, no direction known: FAM114A2 [HuRI, IntAct; PMID 32296183]; PTN [HPRD, SPIKE; PMID 16169070, 16713569]

Intercellular roles and location: intracellular

Target: TBRG4
Identifier: Q969Z0
Protein name: FAST kinase domain-containing protein 4